IMP biosynthesis via salvage pathway in Homo sapiens (Human)

Class: Purine metabolism

Sub-pathway: IMP from AMP
Step 1 of 1: AMP deaminase 1, gene AMPD1, UniProt P23109, EC 3.5.4.6
  AMP + H2O + H(+) => IMP + NH4(+) [RHEA:14777] PMID:11102975
  Cofactors: Zn(2+)
  Function: AMP deaminase plays a critical role in energy metabolism.
  Evidence for the pathway: experimental (PMID:11102975)
Step 1 of 1: AMP deaminase 2, gene AMPD2, UniProt Q01433, EC 3.5.4.6
  AMP + H2O + H(+) = IMP + NH4(+) [RHEA:14777] PMID:23911318
  Cofactors: Zn(2+)
  Function: AMP deaminase plays a critical role in energy metabolism. Catalyzes the deamination of AMP to IMP and plays an important role in the purine nucleotide cycle.
  Evidence for the pathway: experimental (PMID:23911318)
Step 1 of 1: AMP deaminase 3, gene AMPD3, UniProt Q01432, EC 3.5.4.6
  AMP + H2O + H(+) => IMP + NH4(+) [RHEA:14777] PMID:9291127
  Cofactors: Zn(2+)
  Evidence for the pathway: curator inference (PMID:9291127)

Sub-pathway: IMP from hypoxanthine
Step 1 of 1: Hypoxanthine-guanine phosphoribosyltransferase, gene HPRT1, UniProt P00492, EC 2.4.2.8
  hypoxanthine + 5-phospho-alpha-D-ribose 1-diphosphate => IMP + diphosphate [RHEA:17973] PMID:10338013, PMID:19527031
  guanine + 5-phospho-alpha-D-ribose 1-diphosphate => GMP + diphosphate [RHEA:25424] PMID:10338013, PMID:19527031
  Cofactors: Mg(2+)
  Location: Cytoplasm
  Function: Converts guanine to guanosine monophosphate, and hypoxanthine to inosine monophosphate. Transfers the 5-phosphoribosyl group from 5-phosphoribosylpyrophosphate onto the purine. Plays a central role in the generation of purine nucleotides through the purine salvage pathway.
